Pyridoxine 5'-phosphate biosynthesis in Nitrosomonas europaea (strain ATCC 19718 / CIP 103999 / KCTC 2705 / NBRC 14298)

Class: Cofactor biosynthesis

Sub-pathway: pyridoxine 5'-phosphate from D-erythrose 4-phosphate
Step 3 of 5: Phosphoserine aminotransferase, gene serC (NE0333), UniProt Q820S0, EC 2.6.1.52
  O-phospho-L-serine + 2-oxoglutarate = 3-phosphooxypyruvate + L-glutamate [RHEA:14329]
  4-(phosphooxy)-L-threonine + 2-oxoglutarate = (R)-3-hydroxy-2-oxo-4-phosphooxybutanoate + L-glutamate [RHEA:16573]
  Cofactors: pyridoxal 5'-phosphate
  Location: Cytoplasm
  Function: Catalyzes the reversible conversion of 3-phosphohydroxypyruvate to phosphoserine and of 3-hydroxy-2-oxo-4-phosphonooxybutanoate to phosphohydroxythreonine.
  Evidence for the pathway: by sequence model
Step 5 of 5: Pyridoxine 5'-phosphate synthase, gene pdxJ (NE2322), UniProt Q82SJ7, EC 2.6.99.2
  3-amino-2-oxopropyl phosphate + 1-deoxy-D-xylulose 5-phosphate = pyridoxine 5'-phosphate + phosphate + 2 H2O + H(+) [RHEA:15265]
  Location: Cytoplasm
  Function: Catalyzes the complicated ring closure reaction between the two acyclic compounds 1-deoxy-D-xylulose-5-phosphate (DXP) and 3-amino-2-oxopropyl phosphate (1-amino-acetone-3-phosphate or AAP) to form pyridoxine 5'-phosphate (PNP) and inorganic phosphate.
  Evidence for the pathway: by sequence model
